Pathway figure: Hypothetical Signaling Pathway of the Thermo-Activation of Opsins
Paper: TRP channels: a missing bond in the entrainment mechanism of peripheral clocks throughout evolution. Maristela O Poletini, et al. Temperature (Austin). 2015 Oct-Dec;2(4):522-534. PMC4843991, F6
Candidate Drosophila melanogaster genes, from OCR of the figure and alias matching: na, ca, cal

Caption: Hypothetical Signaling Pathway of the Thermo-Activation of Opsins. Recent data show the involvement of opsins (rhodopsin/melanopsin) and TRPA1 in temperature discrimination of Drosophila larvae. Temperature activates opsins by an unknown mechanism, triggering the phosphoinositide cascade. Depletion of PIP2 from the cell membrane leads to TRP channel opening and cation influx into the cytoplasm.
